Enzyme: etheroleic acid synthase
EC 4.2.1.183
Class: Lyases > Carbon-oxygen lyases > Hydro-lyases
Systematic name: (9Z,11E,13S)-13-hydroperoxy-9,11-octadecadienoate lyase
Also called: colneleic acid/etheroleic acid synthase; 13/9-DES; 9/13-DES; 13/9-divinyl ether synthase; (9Z,11E)-12-[(1E)-hex-1-en-1-yloxy]dodeca-9,11-dienoate synthase

Reaction:
- (9Z,11E,13S)-13-hydroperoxy-9,11-octadecadienoate = (9Z,11E)-12-[(1E)-hex-1-en-1-yloxy]dodeca-9,11-dienoate + H2O

Reactions in KEGG:
- (9Z,11E)-(13S)-13-Hydroperoxyoctadeca-9,11-dienoic acid <=> (9Z,11E)-12-[(1E)-Hex-1-en-1-yloxy]dodeca-9,11-dienoic acid + H2O (R13321)

Substrates:
- (9Z,11E,13S)-13-hydroperoxy-9,11-octadecadienoate

Products:
- (9Z,11E)-12-[(1E)-hex-1-en-1-yloxy]dodeca-9,11-dienoate; H2O

Pathways:
- Linoleic acid metabolism (map00591)
- Metabolic pathways (map01100)

Comment:
- A heme-thiolate protein (P-450) occurring in several plants, including Allium sativum (garlic) and Selaginella moellendorffii (spikemoss). The enzyme also catalyses the reaction of EC 4.2.1.121, colneleate synthase, to a lesser extent.

Orthologs:
- etheroleic acid synthase (CYP74M3, K27600)
- etheroleic acid synthase (DES, K27599)

History:
- EC 4.2.1.183 created 2024

References:
- Grechkin AN et al. The lipoxygenase pathway in garlic (Allium sativum L.) bulbs: detection of the novel divinyl ether oxylipins. FEBS Lett 371:159-62 (1995) PMID:7672118
- Stumpe M et al. Divinyl ether synthesis in garlic bulbs. J Exp Bot 59:907-15 (2008) PMID:18326559
- Gorina SS et al. Oxylipin biosynthesis in spikemoss Selaginella moellendorffii: Molecular cloning and identification of divinyl ether synthases CYP74M1 and CYP74M3. Biochim Biophys Acta 1861:301-9 (2016) PMID:26776054
